PRXL2A (Homo sapiens): relations recorded in Comparative Toxicogenomics Database
Gene-to-gene relations here were derived automatically, often by joining two papers through a shared chemical. They need not mean that one gene acts on the other.

PRXL2A has its expression controlled by FGF2 [PMID 37664457]; INS [PMID 28628672]; NOG [PMID 27188386].
PRXL2A is affected by 2,3,7,8-tetrachlorodibenzodioxine [PMID 17101203, 20106945, 21632981, 33387578]; 3-isobutyl-1-methyl-7H-xanthine [PMID 28628672]; 4,4'-sulfonyldiphenol [PMID 27685785, 34186270]; Arsenic [PMID 25304211]; Bisphenol B [PMID 34186270]; Cuprizon [PMID 34122009]; N(alpha)-methyl-L-tryptophan [PMID 31054353]; Resveratrol [PMID 23557933]; acrolein [PMID 32699268]; aflatoxin B1 [PMID 20106945, 27153756]; all-trans-retinoic acid [PMID 21934132, 23830798]; alpha-pinene [PMID 32699268]; aristolochic acid A [PMID 33212167]; benzo[a]pyrene [PMID 27901495, 32234424]; bisphenol A [PMID 27685785, 34186270, 34585602]; bisphenol F [PMID 34186270]; cadmium atom [PMID 35301059, 37325564]; chloropicrin [PMID 26352163]; cisplatin [PMID 27392435]; copper(II) sulfate [PMID 19549813]; crocidolite asbestos [PMID 29523930]; cyclosporin A [PMID 20106945, 25562108]; dexamethasone [PMID 25047013, 28628672, 34464682]; dicrotophos [PMID 28302478]; dorsomorphin [PMID 27188386].
PRXL2A is affected by doxorubicin [PMID 29803840]; ethyl methanesulfonate [PMID 23649840]; formaldehyde [PMID 23649840]; haloperidol [PMID 34122009]; indometacin [PMID 28628672]; ivermectin [PMID 32959892]; nickel atom [PMID 25583101]; ozone [PMID 32699268]; paracetamol [PMID 29067470]; potassium chromate [PMID 22714537]; sunitinib [PMID 31533062]; temozolomide [PMID 31758290]; trichostatin A [PMID 24935251, 26272509, 27188386]; valproic acid [PMID 19101580, 23179753, 26272509, 27188386]; volatile organic compound [PMID 32699268].